Insights Into Metabolic Signatures and Regulatory Effect of Dendrobium officinale Polysaccharides in Gut Microbiota: A Comparative Study of Healthy and Diabetic Status
Insights Into Metabolic Signatures and Regulatory Effect of Dendrobium officinale Polysaccharides in Gut Microbiota: A Comparative Study of Healthy and Diabetic Status. Qianbo Song, et al. Food Sci Nutr. 2025 Jan;13(1). PMC11717035, F7

Proposed regulatory pathway of DOP on gut microbiota as well as microbial metabolites under healthy (green) and diabetic (yellow) status
